MNXR160429: Phosphatidyl cholinephospho lipaseC(C16:0,C16:0)

Reaction: Diacylglycerol(plasmodium,C16:0,C16:0) + phosphocholine = Phosphatidyl choline(plasmodium,C16:0,C16:0) + H2O
Not balanced or not checked.
Compounds:
- Diacylglycerol(plasmodium,C16:0,C16:0) (MNXM1092763; biggM:dag_pf_16_0_16_0)
- phosphocholine (MNXM229; chebi:295975), C5H13NO4P, charge -1, SMILES C[N+](C)(C)CCOP(=O)([O-])[O-]
- Phosphatidyl choline(plasmodium,C16:0,C16:0) (MNXM1093825; biggM:pchol_pf_16_0_16_0)
- H2O (WATER; mnx:WATER), H2O, charge 0, SMILES [H]O[H]

The same reaction in each source database:
- BiGG PCPLC_16_0_16_0 (Phosphatidyl cholinephospho lipaseC(C16:0,C16:0)): H+ + Choline phosphate C5H13NO4P + Diacylglycerol(plasmodium,C16:0,C16:0) = H2O H2O + Phosphatidyl choline(plasmodium,C16:0,C16:0)
